Source: MetaCyc pathway diagram

Processes:
1. delphinidin-3-O-β-D-glucoside + 1-O-vanilloyl-β-D-glucose => delphinidin 3,7-di O-β-D-glucoside + vanillate
   catalysed by: anthocyanidin 3-O-glucoside 7-O-glucosyltransferase (acyl-glucose dependent)
2. 1-O-vanilloyl-β-D-glucose + delphinidin-3-O-β-D-glucoside => vanillate + delphinidin 3,5-di-O-β-D-glucoside
   catalysed by: anthocyanidin 3-O-glucoside 5-O-glucosyltransferase (acyl-glucose dependent); anthocyanidin 3-O-glucoside 5-O-glucosyltransferase
3. 1-O-feruloyl-β-D-glucose + delphinidin-3-O-β-D-glucoside => delphinidin 3,7-di O-β-D-glucoside + ferulate
   catalysed by: anthocyanidin 3-O-glucoside 7-O-glucosyltransferase (acyl-glucose dependent)

Pathway name: delphinidin diglucoside biosynthesis (acyl-glucose dependent)

Identifier: PWY-7260
